TDO inhibitor LM10
Mus musculus, Comparative Toxicogenomics Database, MeSH C093792

TDO inhibitor LM10 results in decreased activity of protein:
- Tdo2 (PMID 21726069)

Interactions in context:
- TDO inhibitor LM10 inhibits the reaction [lipopolysaccharide, E coli O55-B5 results in increased expression of CYP1A1 mRNA] (PMID 24930766)
